PIK3R3 (Homo sapiens): relations recorded in PANTHER
These relations were computed from reaction records, so a cited paper may support only one of the underlying steps.

PIK3R3 catalyses a step that precedes the step catalysed by INPP5A [PMID 2174051, 7624799, 7713498, 8246984, 9113989, 10358929 and 2 more]; INPPL1 [PMID 1374684, 1381348, 2174051, 2466336, 2833705, 7543144 and 133 more].